L-arginine biosynthesis in Brucella abortus biovar 1 (strain 9-941)

Class: Amino-acid biosynthesis

Sub-pathway: L-ornithine and N-acetyl-L-glutamate from L-glutamate and N(2)-acetyl-L-ornithine (cyclic)
Step 1 of 1: Arginine biosynthesis bifunctional protein ArgJ, gene argJ (BruAb1_1917), UniProt Q57AV8, EC 2.3.1.35, 2.3.1.1
  N(2)-acetyl-L-ornithine + L-glutamate = N-acetyl-L-glutamate + L-ornithine [RHEA:15349]
  L-glutamate + acetyl-CoA = N-acetyl-L-glutamate + CoA + H(+) [RHEA:24292]
  Location: Cytoplasm
  Function: Catalyzes two activities which are involved in the cyclic version of arginine biosynthesis: the synthesis of N-acetylglutamate from glutamate and acetyl-CoA as the acetyl donor, and of ornithine by transacetylation between N(2)-acetylornithine and glutamate.
  Evidence for the pathway: by sequence model

Sub-pathway: N(2)-acetyl-L-ornithine from L-glutamate
Step 1 of 4: Arginine biosynthesis bifunctional protein ArgJ, gene argJ (BruAb1_1917), UniProt Q57AV8, EC 2.3.1.35, 2.3.1.1
  N(2)-acetyl-L-ornithine + L-glutamate = N-acetyl-L-glutamate + L-ornithine [RHEA:15349]
  L-glutamate + acetyl-CoA = N-acetyl-L-glutamate + CoA + H(+) [RHEA:24292]
  Location: Cytoplasm
  Evidence for the pathway: by sequence model
Step 2 of 4: Acetylglutamate kinase, gene argB (BruAb2_0965), UniProt Q576T8, EC 2.7.2.8
  N-acetyl-L-glutamate + ATP = N-acetyl-L-glutamyl 5-phosphate + ADP [RHEA:14629]
  Location: Cytoplasm
  Evidence for the pathway: by sequence model
Step 3 of 4: N-acetyl-gamma-glutamyl-phosphate reductase, gene argC (BruAb1_0802), UniProt Q57DW4, EC 1.2.1.38
  N-acetyl-L-glutamate 5-semialdehyde + phosphate + NADP(+) = N-acetyl-L-glutamyl 5-phosphate + NADPH + H(+) [RHEA:21588]
  Location: Cytoplasm
  Function: Catalyzes the NADPH-dependent reduction of N-acetyl-5-glutamyl phosphate to yield N-acetyl-L-glutamate 5-semialdehyde.
  Evidence for the pathway: by sequence model

Sub-pathway: carbamoyl phosphate from bicarbonate
Step 1 of 1: Carbamoyl phosphate synthase small chain, gene carA (BruAb1_1478), UniProt Q57C28, EC 6.3.5.5
  hydrogencarbonate + L-glutamine + 2 ATP + H2O = carbamoyl phosphate + L-glutamate + 2 ADP + phosphate + 2 H(+) [RHEA:18633]
  L-glutamine + H2O = L-glutamate + NH4(+) [RHEA:15889]
  Evidence for the pathway: by sequence model

Sub-pathway: L-arginine from L-ornithine and carbamoyl phosphate
Step 1 of 3: Ornithine carbamoyltransferase, gene argF (BruAb1_0328), UniProt Q57F56, EC 2.1.3.3
  carbamoyl phosphate + L-ornithine = L-citrulline + phosphate + H(+) [RHEA:19513]
  Location: Cytoplasm
  Function: Reversibly catalyzes the transfer of the carbamoyl group from carbamoyl phosphate (CP) to the N(epsilon) atom of ornithine (ORN) to produce L-citrulline.
  Evidence for the pathway: by sequence model
Step 2 of 3: Argininosuccinate synthase, gene argG (BruAb1_0074), UniProt Q57FU2, EC 6.3.4.5
  L-citrulline + L-aspartate + ATP = 2-(N(omega)-L-arginino)succinate + AMP + diphosphate + H(+) [RHEA:10932]
  Location: Cytoplasm
  Evidence for the pathway: by sequence model
Step 3 of 3: Argininosuccinate lyase, gene argH (BruAb1_1957), UniProt Q57AS3, EC 4.3.2.1
  2-(N(omega)-L-arginino)succinate = fumarate + L-arginine [RHEA:24020]
  Location: Cytoplasm
  Evidence for the pathway: by sequence model
